Organism: Thermus thermophilus (strain ATCC BAA-163 / DSM 7039 / HB27)

Sub-pathway: riboflavin from 2-hydroxy-3-oxobutyl phosphate and 5-amino-6-(D-ribitylamino)uracil
Step 1 of 2: 6,7-dimethyl-8-ribityllumazine synthase, gene ribH (TT_C1647), UniProt P61728, EC 2.5.1.78
  (2S)-2-hydroxy-3-oxobutyl phosphate + 5-amino-6-(D-ribitylamino)uracil = 6,7-dimethyl-8-(1-D-ribityl)lumazine + phosphate + 2 H2O + H(+) [RHEA:26152]
  Function: Catalyzes the formation of 6,7-dimethyl-8-ribityllumazine by condensation of 5-amino-6-(D-ribitylamino)uracil with 3,4-dihydroxy-2-butanone 4-phosphate. This is the penultimate step in the biosynthesis of riboflavin.
  Evidence for the pathway: by sequence model

Pathway: riboflavin biosynthesis (cofactor biosynthesis) in Thermus thermophilus (strain ATCC BAA-163 / DSM 7039 / HB27).
